# ACVR1B+TGFBR2
Organism: Homo sapiens
Identifier: complex of P36896_P37173

Regulation collected from pathway and interaction resources:
TGFB1 (Transforming growth factor beta-1 proprotein) acts on ACVR1B+TGFBR2 [CellChatDB, Cellinker; PMID 27449815]
TGFB2 (Transforming growth factor beta-2 proprotein) acts on ACVR1B+TGFBR2 [CellChatDB, Cellinker; PMID 27449815]
TGFB3 (Transforming growth factor beta-3 proprotein) acts on ACVR1B+TGFBR2 [CellChatDB, Cellinker; PMID 27449815]
Signalling regulators without a cited paper, each inhibits ACVR1B+TGFBR2: BAMBI [CellChatDB-cofactors]

Intercellular roles and location: cell surface, extracellular, plasma membrane, plasma membrane transmembrane, receptor, transmembrane